Pathway figure: Methionine restriction and cancer treatment: a systems biology study of yeast to investigate the possible key players
Paper: Methionine restriction and cancer treatment: a systems biology study of yeast to investigate the possible key players. Esra BÖRKLÜ. Turk J Biol. 2023;47(3):208-217. PMC10388026, F3

Caption: Sulfate assimilation pathway of yeast with fold change values in red (adapted from SGD).
